Relations of Homo sapiens ATP1A2 in Comparative Toxicogenomics Database, through Pathway Commons
Pathway Commons computed the links between genes from records about chemicals. Many just mean that two genes share a chemical or a treatment in the cited papers.

ATP1A2 has its expression controlled by INS [PMID 28628672]; NOG [PMID 27188386].
ATP1A2 has its state changed by LSS [PMID 12479229, 21106941].
ATP1A2 is affected by 2,3,7,8-tetrachlorodibenzodioxine [PMID 20106945]; 3-isobutyl-1-methyl-7H-xanthine [PMID 28628672]; 5-aza-2'-deoxycytidine [PMID 23300844]; Ethylenethiourea [PMID 33396126]; Lithium [PMID 19995221]; acrylamide [PMID 32763439]; aflatoxin B1 [PMID 20106945, 22100608, 27153756, 30157460, 34748853]; all-trans-retinoic acid [PMID 21934132]; benzo[a]pyrene [PMID 20106945, 27901495, 32234424]; benzo[e]pyrene [PMID 30157460]; bis(2-ethylhexyl) phthalate [PMID 31163220]; bisphenol A [PMID 20170705, 25181051, 30816183, 32145629, 34748853, 34947998 and 1 more]; calcitriol [PMID 21592394]; carbamazepine [PMID 25979313]; cisplatin [PMID 23300844]; clothianidin [PMID 29044138]; copper(II) sulfate [PMID 19549813]; daunorubicin [PMID 26537877, 28940058]; dexamethasone [PMID 28628672]; dorsomorphin [PMID 27188386]; doxorubicin [PMID 26537877, 28940058, 29803840]; etoposide [PMID 29397400]; genistein [PMID 26865667]; indometacin [PMID 28628672]; ivermectin [PMID 32959892].
ATP1A2 is affected by mancozeb [PMID 33396126]; methapyrilene [PMID 30157460]; methylmercury chloride [PMID 28001369]; mitoxantrone [PMID 26537877, 28940058]; nickel atom [PMID 24084258, 24768652, 25583101]; ouabain [PMID 19995221]; paracetamol [PMID 29067470, 33387578]; perfluorohexanesulfonic acid [PMID 25812627]; perfluorononanoic acid [PMID 32588087]; perfluorooctane-1-sulfonic acid [PMID 25812627]; perfluorooctanoic acid [PMID 25812627]; phenobarbital [PMID 19159669]; propanal [PMID 26079696]; sunitinib [PMID 31533062]; tebufenpyrad [PMID 33512557]; testosterone [PMID 21592394]; trichostatin A [PMID 24935251, 26272509, 27188386]; triclosan [PMID 30510588]; valproic acid [PMID 23179753, 24935251, 28001369].